Possible Homo sapiens genes, matched automatically to the figure's text: BAD, HRK, BIK, BID, BMF, BCL2A1, FADD, APAF1

Caption: Schematic representation of canonical apoptotic pathways. In the intrinsic pathway, pro-apoptotic BH3-only proteins act as sensors and interact with anti-apoptotic Bcl-2 proteins upon activation by stress signals. Activation over a critical threshold overcomes the anti-apoptotic effects of Bcl-2 proteins and promotes oligomerization of Bax/Bak channels in the mitochondrial membrane that permit the release of the intermembrane space protein cytochrome C []. Cytoplasmic cytochrome C promotes apoptosome formation (complex of Apaf1, caspase 9, and cytochrome C) which activates caspases 3 and 7. This results in a signalling cascade providing activation of additional caspase family members which proceed to act on a wide range of cellular targets, ultimately resulting in cell death [,]. In the extrinsic pathway, activation of death receptors (e.g., Fas, tumour necrosis factor receptor 1; TNFR1) by cognate ligands (e.g., Fas ligand;FasL, tumour necrosis factor alpha; TNF-α) recruits Fas-associated protein with death domain (FADD) adaptor proteins and procaspase 8 to form the death-inducing signalling complex (DISC) []. Procaspase 8 molecules aggregate resulting in autoprocessing and subsequent activation. Active caspase 8 activates caspase 3 and Bid (in its active truncated form; tBid) and converges with the intrinsic pathway via mitochondrial Bax-Bak channel formation []. In the granzyme B pathway, granules containing granzyme B and perforin are released from immune cells such as cytotoxic T lymphocytes and natural killer (NK) cells. Perforin oligomerises in the target cell membrane, allowing for entry of granzyme B which is also capable then of activating caspase 3 and Bid, similar to caspase 8 [].
Paper: Proliferation and Apoptosis Pathways and Factors in Oral Squamous Cell Carcinoma. Steven He, et al. Int J Mol Sci. 2022 Feb;23(3):1562. PMC8836072, F3
Pathway figure: Proliferation and Apoptosis Pathways and Factors in Oral Squamous Cell Carcinoma
